Penbutolol (INN)
KEGG drug D08074

Properties:
  Formula: C18H29NO2
  Exact mass: 291.2198
  Mol weight: 291.43

Efficacy:
  Antihypertensive, beta-Adrenergic receptor antagonist

Targets:
  ADRB

Pathways of the targets:
  Calcium signaling pathway (hsa04020)
  Neuroactive ligand-receptor interaction (hsa04080)
  Adrenergic signaling in cardiomyocytes (hsa04261)

Class:
  Cardiovascular agent
  DG01466  Adrenergic receptor antagonist
  DG01464  beta-Adrenergic receptor antagonist (Beta blocker)
  DG01653  Antiarrhythmics
  DG01806  Class II antiarrhythmic agent

Classification:
  Anatomical Therapeutic Chemical (ATC) classification > C CARDIOVASCULAR SYSTEM > C07 BETA BLOCKING AGENTS > C07A BETA BLOCKING AGENTS > C07AA Beta blocking agents, non-selective > C07AA23 Penbutolol
  Drug groups > Cardiovascular agent > DG01466  Adrenergic receptor antagonist > DG01464  beta-Adrenergic receptor antagonist (Beta blocker) > DG00312  Penbutolol
  Drug groups > Cardiovascular agent > DG01653  Antiarrhythmics > DG01806  Class II antiarrhythmic agent > DG00312  Penbutolol
  Target-based classification of drugs > G Protein-coupled receptors > Rhodopsin family > Adrenaline > ADRB

Comment:
  Propranolol derivative
  Same as: C07416
  ATC code: C07AA23
  Chemical structure group: DG00312

Cross-references:
  CAS: 38363-40-5
  PubChem: 96024764
  LigandBox: D08074
  NIKKAJI: J22.286K
